Pathway: phosphatidylethanolamine biosynthesis
Organism: Cupriavidus pinatubonensis (strain JMP 134 / LMG 1197) (Cupriavidus necator (strain JMP 134))

Class: Phospholipid metabolism

Sub-pathway: phosphatidylethanolamine from CDP-diacylglycerol
Step 2 of 2: Phosphatidylserine decarboxylase proenzyme, gene psd (Reut_A0950), UniProt Q473V4, EC 4.1.1.65
  a 1,2-diacyl-sn-glycero-3-phospho-L-serine + H(+) = a 1,2-diacyl-sn-glycero-3-phosphoethanolamine + CO2 [RHEA:20828]
  Cofactors: pyruvate
  Location: Cell membrane; Peripheral membrane protein
  Function: Catalyzes the formation of phosphatidylethanolamine (PtdEtn) from phosphatidylserine (PtdSer).
  Evidence for the pathway: by sequence model
